TLR AGONISTS: Are They Good Adjuvants?
TLR AGONISTS: Are They Good Adjuvants?. Nina Bhardwaj, et al. Cancer J. ;16(4):382-391. PMC2922045, F1

TLR 1,-2,-4, -5 and -6 are expressed in the plasma membrane where TLR2 associates with either TLR1 or TLR6. TLR3, -7, -8 and -9 traffic from the endoplasmic reticulum to the endosome where they encounter their ligands. MYD88 (myeloid differentiation primary response protein 88) and TRIF (TIR domain-containing adaptor protein inducing IFN) are signalling adaptors that link Toll-like receptors (TLRs) are to downstream kinases that define a given signalling pathway. All TLRs use MyD88, except for TLR3 which uses TRIF. The sorting adaptor TIRAP (TIR domain-containing adaptor protein) is used by TLR1, TLR2, TLR4 and TLR6 and links the TIR domain to MyD88, whereas TRIF is recruited by both TLR4 and TLR3. An additional adaptor TRAM, links the TIR domain of TLR4 with TRIF. TLRs which use the MyD88 dependent pathway recruit the IRAK family of proteins and TRAF6 resulting in the activation of TAK1. This in turn leads to the activation of NFKB and the MAPK pathway and results in the induction of pro-inflammatory cyokines and upregulation of phenotypic markers of activation (CD80, CD86). TLR4 (which relies on additional accessory molecules MD2 and CD14) and TLR3 both trigger the TRIF-dependent pathway, which also leads to activation of inflammatory cytokines via NFKB and MAP Kinase. In addition, TRIF recruits TRAF, leading to the activation of TBK1/IKKi, IRF3 and IRF7 and transcription of type I IFN. MyD88 also associates with the IRAK family of proteins. A complex of proteins (TRAF3, IRAK1 and Ikkα) subsequently activates IRF7. Examples of ligands binding the TLRs are shown. (Adapted from Kumar et al.,()).Abbreviations: LPS, lipopolysaccharide; PtdIns(4,5)P2, phosphatidylinositol-4,5-bisphospate; TRAF3, TNFR-associated factor 3.

Automatic matches of the figure's words to Homo sapiens gene names (unchecked): TLR2, TLR1, TLR4, TLR5, TLR6, CD14, TIRAP, TLR9, TLR3, MYD88, TLR7, IRAK4, IRAK1, IRAK2, TRAF3, TRAF6, TBK1, IRF3, IRF7
Automatic matches of the figure's words to Mus musculus gene names (unchecked): Tlr2, Tlr1, Tlr5, Tlr6, Cd14, Tirap, Tlr9, Ds, Tlr3, Myd88, Tlr7, Irak4, Irak1, Irak2, Traf3, Traf6, Tbk1, Irf3, Irf7
